EXOC5: innate immunity interactions
Curated in InnateDB. Organism: Homo sapiens.

- BARD1 interacts with EXOC5 (physical association). two hybrid, PMID 25416956